Relations between molecules in a Homo sapiens pathway from NetPath.
The pairs below are inferred automatically from reactions and complexes. Any citations are for those, not for the pair itself.

BTRC changes the state of SMAD3 [PMID 11359933]; SMAD4 [PMID 14988407].
CCND1 changes the state of RB1 [PMID 1826560, 1828392, 1828393, 1828394, 8246996, 8413249 and 21 more].
CDK2 changes the state of RB1 [PMID 1756735, 1826560, 1828392, 1828393, 1828394, 8242749 and 227 more].
CDK4 changes the state of RB1 [PMID 1756735, 1826560, 1828392, 1828393, 1828394, 8246996 and 232 more].
CDK6 changes the state of RB1 [PMID 1756735, 1826560, 1828392, 1828393, 1828394, 8246996 and 221 more].
COPS5 changes the state of SMAD4 [PMID 11818334].
CREBBP changes the state of SMAD2 [PMID 9707553, 9722503, 10199400, 10485843, 10575014, 10722728 and 6 more]; SMAD3 [PMID 9679056, 9679060, 9707553, 9722503, 10037600, 10485843 and 10 more].
Each of CUL1, RBX1, SKP1 changes the state of SMAD3 [PMID 11359933].
EP300 changes the state of SMAD2 [PMID 9707553, 9722503, 10199400, 10485843, 10575014, 10722728 and 7 more]; SMAD3 [PMID 9679056, 9679060, 9707553, 9722503, 10037600, 10485843 and 10 more].
ITCH changes the state of KLF10 [PMID 18278048]; SMAD7 [PMID 15946939].
KAT2B changes the state of SMAD2 [PMID 11058129, 17074756].
MAP2K3 changes the state of MAPK14 [PMID 7535770, 7592586, 7693711, 7839144, 7914033, 7997261 and 397 more].
MAP2K6 changes the state of MAPK14 [PMID 7535770, 7592586, 7693711, 7839144, 7914033, 7997261 and 403 more].
MAPK14 changes the state of MEF2C [PMID 9069290, 9384584, 9858528, 9988769, 10330143, 10805738 and 1 more]; RPS6KA5 [PMID 9687510, 9792677, 9873047, 14578350, 15133024, 15522277 and 10 more].
MAPK8 changes the state of JUN [PMID 1496019, 1922387, 7600582, 7652575, 7737130, 7744008 and 198 more].
NEDD4L changes the state of SMAD2, TGFBR1 [PMID 15496141].
Each of PIAS1, PIAS2 changes the state of SMAD4 [PMID 14514699].
PJA1 changes the state of SMAD3, SPTBN1 [PMID 16247473].
RNF111 changes the state of SKI, SKIL [PMID 17510063]; SMAD7 [PMID 14657019].
SMURF1 changes the state of RHOA [PMID 15761148]; SMAD7 [PMID 11278251, 12408818, 14657019]; TGFBR1 [PMID 11278251, 15221015].
SMURF2 changes the state of SKIL [PMID 11389444, 15221015].
TGFBR1 changes the state of SMAD2 [PMID 8980228, 9136927, 9335507, 9346908, 9346966, 9865696 and 49 more]; SMAD3 [PMID 9335507, 9865696, 10757800, 11100470, 11387212, 11438668 and 8 more].
TGFBR2 changes the state of TGFBR1 [PMID 7774578, 7878020, 8047140, 8947046, 9722540, 11752591 and 7 more].
UBE2D1 changes the state of SKIL [PMID 11691834].
UBE2D2 changes the state of SKIL [PMID 11691834]; SMAD2 [PMID 10587642].
UBE2D3 changes the state of SKIL [PMID 11691834]; SMAD2 [PMID 10587642, 10587654].
CAMK2A controls phosphorylation of SMAD2 [PMID 11027280, 11879191].
Each of CAMK2B, CAMK2D, CAMK2G controls phosphorylation of SMAD2 [PMID 11027280].
CCND1 controls phosphorylation of RB1 [PMID 8449399, 8805225, 9190208, 9380698, 9447971, 10207050 and 10 more].
CDK2 controls phosphorylation of RB1 [PMID 1756735, 8242749, 8626527, 9003781, 9010227, 9139732 and 207 more].
CDK4 controls phosphorylation of RB1 [PMID 1756735, 8449399, 8626527, 8805225, 9003781, 9010227 and 221 more].
CDK6 controls phosphorylation of RB1 [PMID 1756735, 8449399, 8626527, 8805225, 9003781, 9139732 and 210 more].
CSNK1G2 controls phosphorylation of SMAD3 [PMID 18760948, 18794808].
MAP2K3 controls phosphorylation of MAPK14 [PMID 7535770, 7592586, 7693711, 7839144, 7914033, 7997261 and 397 more].
MAP2K6 controls phosphorylation of MAPK14 [PMID 7535770, 7592586, 7693711, 7839144, 7914033, 7997261 and 403 more].
MAP3K7 controls phosphorylation of MAPK14 [PMID 12589052].
MAPK14 controls phosphorylation of ATF2 [PMID 7535770, 7737129, 7737130, 7824938, 7839144, 9763608 and 84 more]; MEF2C [PMID 9069290, 9384584, 9858528, 26660426]; RPS6KA5 [PMID 9687510, 14578350, 15133024, 15522277, 15568999, 15728587 and 8 more]; SMAD3 [PMID 14512875].
MAPK8 controls phosphorylation of JUN [PMID 1496019, 1922387, 7600582, 7652575, 7737130, 7744008 and 188 more]; SMAD3 [PMID 10601313].
PDK1 controls phosphorylation of SMAD3, SMAD4 [PMID 17327236].
ROCK1 controls phosphorylation of CDC25A [PMID 14657354].
SRC controls phosphorylation of TGFBR2 [PMID 16859511, 17440088, 18174260, 24983314].
TGFBR1 controls phosphorylation of CD44 [PMID 12145287]; ENG [PMID 12015308, 20042635]; FNTA [PMID 8530343]; PPP2R2A [PMID 9774674]; SHC1 [PMID 17673906]; SMAD2 [PMID 8980228, 9136927, 9335507, 9346908, 9346966, 9865696 and 48 more]; SMAD3 [PMID 9335507, 9865696, 10757800, 11387212, 11438668, 11739411 and 7 more].
TGFBR2 controls phosphorylation of CDK1 [PMID 9926943]; DYNLRB2 [PMID 19711352]; EIF3I [PMID 7566156]; ENG [PMID 12015308, 16785228]; PARD6A [PMID 15761148]; TGFBR1 [PMID 7774578, 7878020, 8047140, 9722540, 11752591, 11994497 and 4 more]; TGFBR3 [PMID 11323414, 12958365].
Found in complexes with one another: E2F4, E2F5, RBL1, SMAD3, SMAD4, TFDP1 [PMID 7760804, 9732876, 10220381, 10575014, 10942775, 11432852 and 17 more].
Found in complexes with one another: BTRC, CUL1, RBX1, SKP1, SMAD3 [PMID 9736735, 9990852, 10097128, 10230406, 10471509, 10644755 and 104 more].
Found in complexes with one another: SMAD2, SMAD3, ZFYVE9 [PMID 14681455, 15356634, 16322555, 16751102, 35359452].
Found in complexes with one another: AXIN1, SMAD3 [PMID 11438668].
Found in complexes with one another: EP300, SMAD3 [PMID 11752591, 14691252, 17719560].
Found in complexes with one another: SMAD2, SMAD4, TGIF1 [PMID 9389648, 10199400, 11752591, 14681455, 15871923, 16123801 and 5 more].
Found in complexes with one another: HDAC1, SMAD4, TGIF1 [PMID 10199400, 11752591].
Found in complexes with one another: RUNX2, SMAD4.
Found in complexes with one another: RUNX3, SMAD4.
Found in complexes with one another: SKI, SMAD4 [PMID 10485843, 10575014, 11752591, 17283070].
Found in complexes with one another: SMAD7, SMURF1, SMURF2, TGFBR1, TGFBR2 [PMID 1333888, 8051105, 8679613, 8774881, 8819159, 9311995 and 15 more].
Found in complexes with one another: PPP1CC, PPP1R15A, SMAD7.
Found in complexes with one another: LEF1, SMAD7.
Found in complexes with one another: NEDD4L, SMAD7.
Found in complexes with one another: SIK1, SMAD7.
Found in complexes with one another: ANAPC1, ANAPC10, ANAPC2, ANAPC4, ANAPC5, ANAPC7, CDC16, CDC23, CDC27 [PMID 9469815, 9695848, 10318877, 14681455, 15678131, 15916961 and 2 more].
Found in complexes with one another: E2F4, E2F5, RBL2 [PMID 7760804, 12096339, 12789259, 14681455, 17671431, 23842645 and 1 more].
Found in complexes with one another: E2F4, TFDP2 [PMID 14681455, 23842645, 35082292].
Found in complexes with one another: TGFB1, TGFBR2, TGFBR3 [PMID 7521335, 8051105, 11752591, 16289576].
Found in complexes with one another: SKIL, SMAD2 [PMID 11752591].
Found in complexes with one another: FOXH1, TGIF1 [PMID 9389648, 10199400].
Found in complexes with one another: CAMK2A, CAMK2B, CAMK2D, CAMK2G.
Found in complexes with one another: CCND1, CDK4, CDK6 [PMID 7903056, 8930396, 9447971, 9467962, 14681455, 15735718].
Found in complexes with one another: CCND1, CDK2 [PMID 7903056].
Found in complexes with one another: RNF111, SKIL.
Found in complexes with one another: SKI, SKIL [PMID 10485843].
Found in complexes with one another: CCNE1, CDK2 [PMID 8560263, 14681455, 15838514, 17409098].
Found in complexes with one another: UBE2D1, UBE2D2, UBE2D3.
Found in complexes with one another: CCNB2, CDK1 [PMID 7903056, 8070405, 14681455].
Found in complexes with one another: FOSB, JUND [PMID 10942775].
Found in complexes with one another: NFYA, NFYC [PMID 14681455, 15243141].
Found in complexes with one another: STK11, STK11IP.
ACVRL1 interacts with TGFB1 [PMID 8242742, 10187774, 10716993]; TGFBR2 [PMID 10187774, 10716993, 23868260].
ANAPC1 interacts with FZR1 [PMID 10500174, 12956947, 21186364, 25043029, 26083744, 28514442 and 3 more].
ANAPC10 interacts with FZR1 [PMID 10500174, 12956947, 21186364, 25043029, 26083744, 33306668].
ANAPC2 interacts with FZR1 [PMID 9811605, 10500174, 12956947, 16287863, 21135578, 21186364 and 9 more].
ANAPC4 interacts with FZR1 [PMID 10500174, 12956947, 21186364, 23078409, 25043029, 25673878 and 5 more].
ANAPC5 interacts with FZR1 [PMID 10500174, 12956947, 21186364, 23160376, 25043029, 26083744 and 3 more].
ANAPC7 interacts with FZR1 [PMID 10500174, 12956947, 21186364, 23160376, 25043029, 26083744 and 2 more].
AP2B1 interacts with TGFBR1, TGFBR2 [PMID 12429842].
AR interacts with SMAD3 [PMID 11248024, 11280774, 11707452, 12226080].
ARRB2 interacts with TGFBR3 [PMID 12958365].
ATF2 interacts with SMAD3, SMAD4 [PMID 10085140].
ATF3 interacts with SMAD3 [PMID 12718878, 20930144].
AXIN1 interacts with SMAD2 [PMID 11438668]; SMAD3, TGFBR1 [PMID 11438668, 16601693].
AXIN2 interacts with SMAD3 [PMID 11438668].
BCAR1 interacts with CRK [PMID 8631823, 8943292, 9581808, 9920935, 10085298, 10208419 and 24 more]; SMAD3 [PMID 18321991].
BRCA1 interacts with SMAD3 [PMID 15735739, 19768112].
BTRC interacts with SMAD3 [PMID 11359933, 14988407]; SMAD4 [PMID 14988407, 15314162, 15855639, 16865698, 25373906, 26022109].
CAV1 interacts with RHOA [PMID 9647788, 18434385, 20460433, 31871319]; TGFBR1 [PMID 11102446, 15661740, 30745168].
CCNB2 interacts with TGFBR2 [PMID 9926943].
CCND1 interacts with CDK2 [PMID 8101826, 8479754, 8647086, 9178893, 9840943, 10542199 and 10 more]; CDKN1A [PMID 7777546, 8101826, 8242751, 8657154, 8662825, 8756624 and 27 more].
CCNE1 interacts with CDK2 [PMID 1388288, 7799941, 8560263, 8647086, 8662825, 8756624 and 71 more]; RBL1 [PMID 8643455, 9891079, 12096339].
CD44 interacts with TGFBR1 [PMID 12145287, 15597342].
CDC16 interacts with FZR1 [PMID 10500174, 12956947, 20360068, 21186364, 25043029, 26083744 and 6 more]; SKIL, SMAD2, SMAD3 [PMID 11691834].
CDC23 interacts with FZR1 [PMID 10500174, 12956947, 20360068, 21186364, 23708001, 25043029 and 7 more].
CDC25A interacts with ROCK1 [PMID 14657354].
CDC27 interacts with FZR1 [PMID 9734353, 9811605, 10500174, 11340163, 12097298, 12797865 and 34 more]; SKIL, SMAD3 [PMID 11691834]; SMAD2 [PMID 11691834, 33961781].
CDK1 interacts with RB1 [PMID 1756735, 8626527, 9053846, 9258347, 9315635, 9885575 and 3 more]; TGFBR2 [PMID 9926943].
CDK2 interacts with CDKN1A [PMID 7777546, 7780738, 8101826, 8242751, 8622677, 8641969 and 63 more]; RB1 [PMID 8626527, 8647086, 8756624, 8943373, 9029153, 9053846 and 29 more]; RBL1 [PMID 8230483, 8491188, 8643455, 9472014, 9891079, 10082561 and 11 more].
CITED1 interacts with CREBBP [PMID 10722728, 33961781]; EP300 [PMID 10722728, 16864582, 33961781]; HSPA8 [PMID 10722728]; SMAD4 [PMID 9707553].
COPS5 interacts with SMAD4 [PMID 11818334, 14993265, 17583730, 24078030, 27060206]; SMAD7 [PMID 14993265].
CREBBP interacts with SMAD3 [PMID 9679056, 9679060, 10497242, 14691252, 15467747, 15750622 and 8 more]; SMAD4 [PMID 9679056, 9679060, 25514493, 35831314]; SNIP1 [PMID 10887155].
CTCF interacts with SMAD3 [PMID 12099698, 20427289, 35831314]; SMAD4 [PMID 12099698].
CTNNB1 interacts with LEF1 [PMID 8757136, 9065403, 9419974, 10085258, 10890911, 10958684 and 23 more]; PIK3CA [PMID 16219695, 27684187]; SMAD3 [PMID 12000714, 20571128, 21965288, 22241478, 27684187, 35831314]; SMAD4, TGFBR2 [PMID 12000714]; SMAD7 [PMID 15684397, 18593713].
CUL1 interacts with SMAD3 [PMID 11359933, 15798217, 35831314].
DAB2 interacts with MAP3K7 [PMID 15894542]; SMAD2, SMAD3, TGFBR1, TGFBR2 [PMID 11387212].
DAXX interacts with TGFBR2 [PMID 11483955].
DCP1A interacts with SMAD4 [PMID 11836524, 15231748, 25609649, 27107012, 31467278].
DDX5 interacts with SMAD3 [PMID 15464984, 18548003, 19917253].
DVL1 interacts with SMAD2, SMAD3 [PMID 12650946, 15888125]; SMAD4, SMAD7 [PMID 12650946].
DYNC1I1 interacts with DYNLRB1 [PMID 12475967, 16189514, 28718761, 33961781].
DYNLRB1 interacts with SMAD2 [PMID 17420258, 19711352]; TGFBR2 [PMID 12475967].
DYNLRB2 interacts with SMAD3, TGFBR2 [PMID 19711352].
E2F4 interacts with RB1 [PMID 7958924, 8657117, 9380698, 9501179, 9858615, 10869426 and 7 more]; RBL1 [PMID 7958924, 7958925, 8643455, 8657117, 8816797, 8832394 and 15 more]; RBL2 [PMID 7892279, 8657117, 9121766, 9343408, 9858615, 10830731 and 13 more]; SMAD3 [PMID 12150994]; SMAD4 [PMID 12150994, 35831314]; TFDP1 [PMID 7892279, 7958924, 7958925, 8657117, 9199321, 9343408 and 7 more]; TFDP2 [PMID 8832394, 9144196, 9501179, 10090723, 16360038, 26186194 and 3 more].
E2F5 interacts with RBL2 [PMID 7760804, 7892279, 11319226, 11756542, 12789259, 16600870 and 1 more]; SMAD3, SMAD4 [PMID 12150994]; TFDP1 [PMID 7760804, 7892279, 9464260, 12150994, 24981860, 27705803].
EID2 interacts with SMAD2, SMAD3, SMAD4 [PMID 14612439].
EIF3I interacts with TGFBR1 [PMID 7566156]; TGFBR2 [PMID 7566156, 9813058].
ENG interacts with TGFBR1 [PMID 9872992, 12015308, 15702480, 18974388, 23868260]; TGFBR2 [PMID 9872992, 12015308, 15702480, 23868260].
EP300 interacts with NCOA1 [PMID 10973497, 11113179, 12189208, 12208951, 14722092, 15688032 and 1 more]; SKI, SKIL [PMID 17469184]; SMAD2 [PMID 9679056, 10199400, 11264182, 11371641, 12237408, 15623506 and 1 more]; SMAD3 [PMID 9679056, 9843571, 10497242, 10575014, 11058129, 11134049 and 16 more]; SMAD4 [PMID 9679056, 9843571, 10887155, 14612423, 18215124, 22033265 and 1 more]; SMAD7 [PMID 12408818]; SNIP1 [PMID 10887155, 17157259, 35945219].
ERBIN interacts with SMAD2, SMAD3 [PMID 12650946, 17591701, 18003620, 18729074]; SMAD4, SMAD7 [PMID 12650946].
ESR1 interacts with SMAD2, SMAD3 [PMID 11555647, 20207742]; SMAD4 [PMID 11555647].
ETS1 interacts with SMAD3 [PMID 11590145, 15001984, 25241761]; SP1 [PMID 15001984, 25363021].
EWSR1 interacts with STRAP [PMID 17108118].
FKBP1A interacts with TGFBR1 [PMID 7518616, 7791754, 10025408, 15761148, 15761153, 16049346 and 1 more].
FNTA interacts with TGFBR1 [PMID 8530343].
FOS interacts with JUN [PMID 2119000, 7816143, 8380166, 8397339, 8440710, 8617242 and 49 more]; SMAD3 [PMID 9732876, 21829441]; SMAD4 [PMID 9732876].
FOSB interacts with JUND [PMID 10220381, 10942775, 12805554, 33961781]; SMAD3, SMAD4 [PMID 10220381, 10942775].
FOXG1 interacts with FOXH1 [PMID 10938097, 20211142].
FOXH1 interacts with SMAD2 [PMID 9288972, 9389648, 9702198, 9858566, 10199400, 10938097 and 7 more]; SMAD3 [PMID 9858566, 15084259, 15750622, 21828274, 32296183]; SMAD4 [PMID 9288972, 12374795].
Each of FOXO1, FOXO4 interacts with SMAD3, SMAD4 [PMID 15084259].
FOXO3 interacts with SMAD2 [PMID 15084259]; SMAD3 [PMID 15084259, 21532621, 24920680, 35831314]; SMAD4 [PMID 15084259, 21532621].
FZR1 interacts with SKIL [PMID 11691834].
GIPC1 interacts with TGFBR3 [PMID 11546783].
GRB2 interacts with SHC1 [PMID 7505797, 7514169, 7515480, 7516467, 7524086, 7529871 and 115 more].
HDAC1 interacts with RBL2 [PMID 7760804, 9724731, 9858615, 10969803, 11319226, 12789259]; SMAD2 [PMID 10199400, 11226163, 14699069, 31130994, 35831314]; TGIF1 [PMID 10995736, 11226163, 11427533, 11682623].
HGS interacts with SMAD2, SMAD3, ZFYVE9 [PMID 11094085].
HNF4A interacts with SMAD3 [PMID 10995777, 12631740]; SMAD4 [PMID 10995777, 12631740, 14988562].
HOXA9 interacts with SMAD4 [PMID 11042172].
ING2 interacts with SKIL, SMAD2 [PMID 18334480].
IRF2BP1 interacts with TGIF1 [PMID 18511908].
ITCH interacts with SMAD7 [PMID 15946939, 22773947, 28400336, 33961781].
Each of ITGB1, ITGB3 interacts with TGFBR2 [PMID 16859511].
JUN interacts with SMAD2 [PMID 11371641, 20195357, 25609649]; SMAD3 [PMID 9732876, 10220381, 10871633, 10903323, 10995748, 11306568 and 2 more]; SMAD4 [PMID 9732876, 10220381, 25609649]; TGIF1 [PMID 11371641].
JUNB interacts with SMAD3 [PMID 10220381, 10903323, 11402315, 11423983, 15084595]; SMAD4 [PMID 10220381, 15231748].
JUND interacts with SMAD3 [PMID 10220381, 10942775, 35831314]; SMAD4 [PMID 10220381, 10942775].
KAT2B interacts with SMAD2 [PMID 11058129, 15009097, 22995475, 34576109]; SMAD3 [PMID 11058129, 15009097, 15994459, 22995475].
KPNB1 interacts with SMAD3 [PMID 10846168, 11294908].
LEF1 interacts with SMAD2, SMAD3 [PMID 10890911, 15750622]; SMAD4 [PMID 10890911]; SMAD7 [PMID 15684397, 15750622].
Each of MAP2K3, MAP2K6 interacts with SMAD7 [PMID 12589052].
MAP3K7 interacts with MAP4K1 [PMID 10224067]; PPP2CA [PMID 17079228, 18299321]; SMAD7 [PMID 12589052]; TAB1 [PMID 8638164, 9878061, 10702308, 10838074, 12242293, 12429732 and 37 more]; TRAF6 [PMID 10094049, 10882101, 10921914, 11259596, 11518704, 11809792 and 32 more].
MAPK14 interacts with SMAD7 [PMID 12589052, 17172861].
MED15 interacts with WWTR1 [PMID 18568018].
Each of MEF2A, MEF2C interacts with SMAD2 [PMID 11160896].
MYC interacts with SMAD2 [PMID 11804592, 28205554]; SMAD3 [PMID 11804592, 12808131, 16785237].
NEDD4L interacts with SKIL [PMID 15496141]; SMAD2 [PMID 15231748, 15496141, 19917253, 26555259]; SMAD3 [PMID 15496141, 19917253, 22921829, 24071738, 26555259]; SMAD7 [PMID 15496141, 19917253, 22773947, 22921829, 33961781].
NFYA interacts with NFYB [PMID 8051128, 8754798, 9660784, 12857729, 15243141, 15831478 and 8 more]; NFYC [PMID 8754798, 9660784, 12857729, 15243141, 20936779, 23332751 and 7 more].
NFYB interacts with NFYC [PMID 8524312, 8754798, 9388234, 9660784, 12401788, 20936779 and 9 more].
NFYC interacts with SMAD2, SMAD3 [PMID 12023901].
NME1 interacts with STRAP [PMID 17314099].
NUP153 interacts with SMAD2 [PMID 12191473]; SMAD3 [PMID 12917407].
NUP214 interacts with SMAD2 [PMID 12191473, 12917407]; SMAD3, SMAD4 [PMID 12917407].
OLIG1 interacts with SMAD3, SMAD4 [PMID 18923419].
PARD3 interacts with SMAD2, SMAD3, SMAD4, SMAD7 [PMID 12650946].
PARD6A interacts with SMURF1 [PMID 15761148, 21262463]; TGFBR1 [PMID 15761148, 15761153].
PDPK1 interacts with SMAD2, SMAD3, SMAD4, SMAD7 [PMID 17327236]; STRAP [PMID 16251192, 17916563].
PIK3R1 interacts with TGFBR1 [PMID 9435577, 15657037]; TGFBR2 [PMID 9435577, 15657037, 26186194, 28514442, 33961781].
PIK3R2 interacts with TGFBR1 [PMID 9435577]; TGFBR2 [PMID 9435577, 26186194, 28514442, 33961781].
PJA1 interacts with SPTBN1 [PMID 16247473].
PML interacts with SMAD2 [PMID 15356634, 35831314]; SMAD3 [PMID 12527889, 15356634]; TGIF1 [PMID 16916642, 18511908]; ZFYVE9 [PMID 15356634, 16916642, 18511908].
PPM1A interacts with SMAD2 [PMID 16751101].
PPP1CC interacts with TGFBR1 [PMID 14718519].
PPP1R15A interacts with SMAD7, TGFBR1 [PMID 14718519].
PPP2R1A interacts with TGFBR1, TGFBR2 [PMID 11124802].
PPP2R2A interacts with TGFBR1 [PMID 9774674].
PRKAR1B interacts with SMAD3, SMAD4 [PMID 14966294, 18467503].
PRKAR2A interacts with SMAD3, SMAD4 [PMID 14966294].
PTK2 interacts with PXN [PMID 7561682, 8922390, 9054445, 9418872, 9422762, 9442086 and 28 more].
RBL1 interacts with SMAD3, SMAD4 [PMID 12150994]; TFDP1 [PMID 7739537, 7958925, 10082561, 12150994, 16360038].
RBL2 interacts with TFDP1 [PMID 7760804, 8657117, 17531812].
RBX1 interacts with SMAD3 [PMID 11359933, 35831314].
RNF111 interacts with SKIL [PMID 17510063, 17591695, 23530056]; SKI [PMID 17510063, 18451154, 23530056]; SMAD2 [PMID 17510063, 17591695, 18451154, 23530056]; SMAD4 [PMID 17510063]; SMAD7 [PMID 14657019, 16601693, 17510063, 23530056, 27292644, 35484112].
RUNX1 interacts with SMAD3 [PMID 10531362, 15897867].
RUNX2 interacts with SAMD3, SMAD2 [PMID 10531362]; SMAD3 [PMID 10531362, 10962029, 15084595, 21986102].
RUNX3 interacts with SMAD3 [PMID 10531362, 15138260, 27497248].
SAMD3 interacts with SMAD4 [PMID 10531362].
SDC2 interacts with TGFB1, TGFBR3 [PMID 14976204].
SHC1 interacts with SOS1 [PMID 7520523, 7559490, 7760801, 8021500, 8235613, 8490966 and 16 more]; TGFBR1 [PMID 17673906]; TGFBR2 [PMID 17440088, 17673906].
SIK1 interacts with TGFBR1 [PMID 18725536].
SKI interacts with SMAD2 [PMID 10485843, 10575014, 10811875, 12034730, 12732634, 12764135 and 13 more]; SMAD3 [PMID 10485843, 10575014, 10811875, 11306568, 12154125, 12426322 and 13 more]; SMAD4 [PMID 10485843, 10531062, 10575014, 12419246, 12732634, 12764135 and 16 more].
SKIL interacts with SMAD2 [PMID 10531062, 11691834, 12426322, 12764135, 15231748, 16959829 and 5 more]; SMAD3 [PMID 10531062, 11306568, 11691834, 12426322, 12764135, 15231748 and 3 more]; SMAD4 [PMID 10531062, 12764135, 15231748, 15761153, 17469184, 17510063 and 3 more]; SMURF2 [PMID 11389444, 15221015]; WWP1 [PMID 15221015].
SMAD2 interacts with SMAD3 [PMID 9111321, 9311995, 12543979, 12700238, 15356634, 15761153 and 11 more]; SMAD4 [PMID 9111321, 9288972, 9311995, 9346908, 9346966, 9389648 and 58 more]; SMURF2 [PMID 11016919, 11158580, 11389444, 15221015, 15231748, 15761153 and 9 more]; SNIP1 [PMID 10887155]; SNW1 [PMID 11278756, 18729074]; SOX9 [PMID 15623506]; SP1 [PMID 10878024, 11013220, 11114293, 15339794, 22227581]; STAMBPL1 [PMID 14728725]; STRAP [PMID 10757800]; TGFBR1 [PMID 8980228, 9311995, 9346908, 9346966, 9463378, 11102446 and 8 more]; TGFBR2 [PMID 9463378, 35721120]; TGIF1 [PMID 10199400, 11371641, 16916642, 18511908]; TP53 [PMID 12732139, 19345189, 19580641, 25241761, 25670079]; TP73 [PMID 12732139]; TRIM33 [PMID 16751102, 18003620, 19135894, 20603019, 22196728, 23788427 and 1 more]; WWP1 [PMID 15221015, 15359284]; WWTR1 [PMID 18568018]; ZEB1 [PMID 12743038]; ZEB2 [PMID 10400677, 12743038, 15231748]; ZFYVE9 [PMID 9865696, 10615055, 11094085, 15231748, 15356634, 15613484 and 5 more].
SMAD3 interacts with SMAD4 [PMID 9111321, 9311995, 9732876, 9892009, 10092624, 10220381 and 65 more]; SNW1 [PMID 11278756, 18729074]; SOX9 [PMID 15623506]; SP1 [PMID 10878024, 11114293, 11432852, 12228247, 15242331, 15339794 and 5 more]; SPTBN1 [PMID 12543979]; STRAP [PMID 10757800]; TGFBR1 [PMID 8774881, 9311995, 11438668, 12543979, 14512875, 16601693 and 3 more]; TP53 [PMID 12732139, 19345189, 24157709]; TP73 [PMID 12732139]; TRIM33 [PMID 16751102, 18003620, 19917253, 21597466, 22196728, 24382352 and 2 more]; VDR [PMID 10037600, 11278756]; WWTR1 [PMID 18568018]; XPO4 [PMID 16449645]; ZEB1 [PMID 12743038, 20514018]; ZEB2 [PMID 10400677, 12743038, 15231748, 16061479]; ZFYVE9 [PMID 9865696, 12154125, 15231748, 15356634, 18729074, 25502805 and 6 more].
SMAD4 interacts with SNIP1 [PMID 10887155, 35945219]; SP1 [PMID 10878024, 11013220, 11114293, 11432852, 15242331, 15339794 and 4 more]; SPTBN1 [PMID 12543979]; STK11IP [PMID 11741830, 21988832]; STK11 [PMID 11741830]; SUMO1 [PMID 12740389, 15592428]; TFDP1 [PMID 12150994]; TRAP1 [PMID 11278302]; UBE2I [PMID 12621041, 15231748, 15637079, 16189514, 21988832, 29892012 and 1 more]; VPS39 [PMID 12941698]; WWTR1 [PMID 18568018]; ZFYVE16 [PMID 17272273].
SMAD6 interacts with STRAP [PMID 10757800]; TGFBR1 [PMID 9335505, 9436979, 20663871].
SMAD7 interacts with SMURF1 [PMID 11278251, 12151385, 12519765, 14722617, 15221015, 15761153 and 10 more]; SMURF2 [PMID 11163210, 14722617, 15221015, 15231748, 15761153, 16061177 and 14 more]; STAMBPL1 [PMID 14728725]; STRAP [PMID 9856985, 10757800, 17314099]; TCF4 [PMID 15684397]; TGFBR1 [PMID 9215638, 9335507, 10757800, 11163210, 11278251, 12151385 and 19 more]; TGFBR2 [PMID 9335507, 11163210, 11278251, 25149540]; UCHL5 [PMID 16027725, 17052192]; WWP1 [PMID 15221015, 15359284, 22773947]; YAP1 [PMID 12118366, 22921829, 25283809].
SMURF1 interacts with TGFBR1 [PMID 11278251, 12857866, 14657019]; TGFBR2 [PMID 11278251, 27048878]; WWP1 [PMID 15221015]; XPO1 [PMID 12519765].
SMURF2 interacts with WWP1 [PMID 15221015].
SNX1 interacts with SNX6 [PMID 11279102, 21988832, 22939629, 23524952, 26118995, 26344197 and 5 more].
SNX2 interacts with SNX6 [PMID 11279102, 21988832, 22863883, 22939629, 26344197, 32296183 and 3 more].
SNX4 interacts with SNX6 [PMID 11279102].
SNX6 interacts with TGFBR1, TGFBR2 [PMID 11279102].
SPARC interacts with TGFBR2 [PMID 15034927].
STK11 interacts with STK11IP [PMID 11741830].
STRAP interacts with TGFBR1 [PMID 9856985, 10757800, 15761148, 17314099]; TGFBR2 [PMID 9856985, 10757800].
TGFB1 interacts with TGFBR1 [PMID 1333888, 7706250, 7852346, 8047140, 8235612, 8246946 and 9 more]; TGFBR2 [PMID 1333888, 7706250, 7744874, 7852346, 7878020, 7935686 and 12 more]; TGFBR3 [PMID 7935686, 8106553, 9312157, 10519421, 11278442, 11323414 and 1 more].
TGFB2 interacts with TGFBR1 [PMID 7608141, 10187774, 11157754]; TGFBR2 [PMID 8106553, 11157754, 12729750]; TGFBR3 [PMID 7852346, 8041735, 8106553, 9312157, 9557941, 10519421 and 2 more].
TGFB3 interacts with TGFBR2 [PMID 7852346, 7878020, 9872992, 11157754, 11382746, 11850637 and 2 more]; TGFBR3 [PMID 11382746, 21423151].
TGFBR1 interacts with TGFBR2 [PMID 1333888, 7878020, 7890683, 8047140, 8246946, 8388127 and 17 more]; TGFBR3 [PMID 11323414]; TRAF6 [PMID 18758450, 18922473, 24103590, 25622187, 26807171]; TRAP1 [PMID 9545258, 11278302]; VPS39 [PMID 12941698]; WWP1 [PMID 15221015]; ZFYVE16 [PMID 17272273]; ZFYVE9 [PMID 9865696].
TGFBR2 interacts with TGFBR3 [PMID 8106553, 11323414]; TRAF6 [PMID 18922473, 26807171]; TRAP1 [PMID 11278302]; VPS39 [PMID 12941698]; WWP1 [PMID 15221015]; ZFYVE9 [PMID 9865696, 12717440].

Genes (204): ACVRL1, ANAPC1, ANAPC10, ANAPC2, ANAPC4, ANAPC5, ANAPC7, AP2B1, AR, ARRB2, ATF2, ATF3, AXIN1, AXIN2, BCAR1, BRCA1, BTRC, CAMK2A, CAMK2B, CAMK2D, CAMK2G, CAV1, CCNB2, CCND1, CCNE1, CD44, CDC16, CDC23, CDC25A, CDC27, CDK1, CDK2, CDK4, CDK6, CDKN1A, CITED1, COPS5, CREBBP, CRK, CSNK1G2, CTCF, CTNNB1, CUL1, DAB2, DAXX, DCP1A, DDX5, DVL1, DYNC1I1, DYNLRB1, DYNLRB2, E2F4, E2F5, EID2, EIF3I, ENG, EP300, ERBIN, ESR1, ETS1, EWSR1, FKBP1A, FNTA, FOS, FOSB, FOXG1, FOXH1, FOXO1, FOXO3, FOXO4, FZR1, GIPC1, GRB2, HDAC1, HGS, HNF4A, HOXA9, HSPA8, ING2, IRF2BP1, ITCH, ITGB1, ITGB3, JUN, JUNB, JUND, KAT2B, KLF10, KPNB1, LEF1, MAP2K3, MAP2K6, MAP3K7, MAP4K1, MAPK14, MAPK8, MED15, MEF2A, MEF2C, MYC, NCOA1, NEDD4L, NFYA, NFYB, NFYC, NME1, NUP153, NUP214, OLIG1, PARD3, PARD6A, PDK1, PDPK1, PIAS1, PIAS2, PIK3CA, PIK3R1, PIK3R2, PJA1, PML, PPM1A, PPP1CC, PPP1R15A, PPP2CA, PPP2R1A, PPP2R2A, PRKAR1B, PRKAR2A, PTK2, PXN, RB1, RBL1, RBL2, RBX1, RHOA, RNF111, ROCK1, RPS6KA5, RUNX1, RUNX2, RUNX3, SAMD3, SDC2, SHC1, SIK1, SKI, SKIL, SKP1, SMAD2, SMAD3, SMAD4, SMAD6, SMAD7, SMURF1, SMURF2, SNIP1, SNW1, SNX1, SNX2, SNX4, SNX6, SOS1, SOX9, SP1, SPARC, SPTBN1, SRC, STAMBPL1, STK11, STK11IP, STRAP, SUMO1, TAB1, TCF4, TFDP1, TFDP2, TGFB1, TGFB2, TGFB3, TGFBR1, TGFBR2, TGFBR3, TGIF1, TP53, TP73, TRAF6, TRAP1, TRIM33, UBE2D1, UBE2D2, UBE2D3, UBE2I, UCHL5, VDR, VPS39, WWP1, WWTR1, XPO1, XPO4, YAP1, ZEB1, ZEB2, ZFYVE16, ZFYVE9

Pathway: TGF_beta_Receptor